Pathway: UMP biosynthesis via de novo pathway
Organism: Dictyoglomus turgidum (strain DSM 6724 / Z-1310)

Class: Pyrimidine metabolism

Sub-pathway: UMP from orotate
Step 2 of 2: Orotidine 5'-phosphate decarboxylase, gene pyrF (Dtur_1571), UniProt B8E2K1, EC 4.1.1.23
  orotidine 5'-phosphate + H(+) = UMP + CO2 [RHEA:11596]
  Function: Catalyzes the decarboxylation of orotidine 5'-monophosphate (OMP) to uridine 5'-monophosphate (UMP).
  Evidence for the pathway: by sequence model
